Reaction: 5,10-methylenetetrahydromethanopterin (MNXM1103747) + dUMP (MNXM234) = dTMP (MNXM257) + 7,8-dihydromethanopterin (MNXM3586)
Mass and charge balanced.

The same reaction in each source database:
- MetaCyc: 5,10-methylene-tetrahydromethanopterin + dUMP => dTMP + 7,8-dihydromethanopterin

Names: thymidylate synthase
EC numbers: 2.1.1.45 (thymidylate synthase)
Source identifiers: MetaCyc RXN2OBG-12
MetaNetX MNXR200657
